# selectin P ligand
KEGG ortholog K06544
Symbol: SELPLG, CD162

## Pathways
* Cell adhesion molecules (map04514)
* Neutrophil extracellular trap formation (map04613)
* Staphylococcus aureus infection (map05150)

## Functional classification
* KEGG Orthology (KO) > Brite Hierarchies > Protein families: signaling and cellular processes > CD molecules
* CD molecules > Proteins

## Genes in model organisms
* Homo sapiens (human): SELPLG
* Mus musculus (house mouse): Selplg
* Rattus norvegicus (rat): Selplg

## References
* Veldman GM et al. Genomic organization and chromosomal localization of the gene encoding human P-selectin glycoprotein ligand. J Biol Chem 270:16470-5 (1995) PMID:7541799
* Chen M and Geng JG. P-selectin mediates adhesion of leukocytes, platelets, and cancer cells in inflammation, thrombosis, and cancer growth and metastasis. Arch Immunol Ther Exp (Warsz) 54:75-84 (2006) doi:10.1007/s00005-006-0010-6
